Receptor: P2RX5
Organism: Homo sapiens
Protein name: P2X purinoceptor 5

Ligands in cell-cell communication lists:
- Adenosine triphosphate: listed by MEBOCOST; metabolite receptor; PMID 24335194